Organism: Homo sapiens
Source: ICELLNET complex, subfamily

Members (12):
1. BSG, DCN, FLT1, FLT4, GREM1, KDR, PGF, TIMP3, VEGFA, VEGFB, VEGFC, VEGFD

Category: VEGF family